MANBA (Homo sapiens): relations recorded in Comparative Toxicogenomics Database
Gene-to-gene relations here were derived automatically, often by joining two papers through a shared chemical. They need not mean that one gene acts on the other.

MANBA has its expression controlled by INS [PMID 28628672].
MANBA is affected by 3-isobutyl-1-methyl-7H-xanthine [PMID 28628672]; 4,4'-sulfonyldiphenol [PMID 28628672]; 5-aza-2'-deoxycytidine [PMID 23300844]; Lactic Acid [PMID 30851411]; aflatoxin B1 [PMID 30157460]; all-trans-retinoic acid [PMID 33167477]; benzo[a]pyrene [PMID 30157460]; benzo[e]pyrene [PMID 30157460]; bisphenol A [PMID 24586524, 28628672, 29275510]; bisphenol F [PMID 28628672]; cisplatin [PMID 23300844]; copper(II) sulfate [PMID 19549813]; cyclosporin A [PMID 20106945]; dexamethasone [PMID 28628672]; indometacin [PMID 28628672]; ivermectin [PMID 32959892]; lead(0) [PMID 28903495]; methapyrilene [PMID 30157460]; methyl methanesulfonate [PMID 23649840]; paracetamol [PMID 22230336, 25458485]; protein kinase inhibitor [PMID 28003376]; rotenone [PMID 29955902]; urethane [PMID 28818685]; valproic acid [PMID 23179753, 25979313, 27188386, 29154799].